Organism: Bos taurus
Type: enzyme
General function: Coenzyme transport and metabolism

Pathways:
Steroid Biosynthesis (SMP0087233)

Associated metabolites:
FAD

Protein: Squalene monooxygenase (gene SQLE, UniProt A5D9A8, BMDBP00897)